Pathway figure: The folate cycle is fueled by the serine synthesis pathway (SSP) and extracellular serine
Paper: The Central Role of Amino Acids in Cancer Redox Homeostasis: Vulnerability Points of the Cancer Redox Code. Milica Vučetić, et al. Front Oncol. 2017;7:319. PMC5742588, F3
Candidate Homo sapiens genes, from OCR of the figure and alias matching: PSPH, PSAT1, SHMT2, SHMT1, MTHFD1, ALDH1L2

Caption: The folate cycle is fueled by the serine synthesis pathway (SSP) and extracellular serine. SSP diverges from glycolysis at the level of 3-phosphoglycerate, which is converted into 3-phospho-hydroxipyruvate by the action of the enzyme phosphoglycerate dehydrogenase (PHDGH) and ultimately to serine following further enzymatic steps. This pathway is of great importance in cancers with mutated or overexpressed PHDGH, while serine import plays a pivotal role in maintenance of the serine cellular balance in cells with unaltered PHDGH activity. The folate cycle in the vast majority of the cells starts in mitochondria by the action of serine hydroxymethyl transferase 2 (SHMT2) which generates glycine and 5,10-methylene-tetrahydrofolate (5,10-methylene-THF). The next reaction can produce NADH or NADPH depending if methenyltetrahydrofolate dehydrogenase 2 (MTHD2) or MTHD2-like (MTHD2L) is used to convert 5,10-methylene-THF into 5,10-methenyl-THF. The same enzyme than generate one-carbon unit—10-formyl-THF, which can be used for ATP production by the enzyme (MTHD1L) or NADPH generation in the reaction catalyzed by 10-formyTHF dehydrogenase (ALDH1L2). If ATP is generated, 10-formylTHF is converted into a format that is transported into the cytosol and used by trifunctional MTHFD1 enzyme to regenerate 10-formylTHF for purine synthesis, 5,10-methylene-THF for thymidylate synthesis and homocysteine remethylation in the methionine cycle. The unidirectionality of the folate cycle seems to be provided by more oxidative mitochondrial redox state that favors use of NAD(P)+ by mitochondrial MTHD2(L).
